Organism: Pseudomonas aeruginosa PAO1
Source: PAMDB

Reactions of these enzymes among the pathway's metabolites:
1. Glucosamine-1P + Acetyl-CoA => N-Acetyl-glucosamine 1-phosphate + Coenzyme A + Hydrogen ion; enzyme: Bifunctional protein glmU (glmU)

Proteins:
2-dehydro-3-deoxyphosphooctonate aldolase (kdsA, PA3636); 3-deoxy-manno-octulosonate cytidylyltransferase (kdsB, PA2979); Acyl-[acyl-carrier-protein]--UDP-N-acetylglucosamine O-acyltransferase (lpxA, PA3644); Bifunctional protein glmU (glmU, PA5552); Lipid-A-disaccharide synthase (lpxB, PA3643); Phosphoglucosamine mutase (glmM, PA4749); Tetraacyldisaccharide 4'-kinase (lpxK, PA2981); conserved hypothetical protein (PA1792); UDP-3-O-[3-hydroxymyristoyl] glucosamine N-acyltransferase (lpxD, PA3646); UDP-3-O-[3-hydroxymyristoyl] N-acetylglucosamine deacetylase (lpxC, PA4406)

Metabolites:
Adenosine diphosphate; N-Acetyl-glucosamine 1-phosphate; Coenzyme A; Phosphate; Water; Pyrophosphate; Phosphoenolpyruvic acid; Uridine triphosphate; Uridine diphosphate glucose; Uridine 5'-monophosphate; Uridine diphosphate-N-acetylglucosamine; Acetic acid; Hydrogen Ion; Adenosine triphosphate; D-Ribulose 5-phosphate; L-Glutamine; D-Fructose; Cytidine triphosphate; Cytidine monophosphate; D-Arabinose 5-phosphate; Fructose 6-phosphate; Glucosamine-1P; Acetyl-CoA; L-Glutamic acid; Glucosamine 6-phosphate

Pathway: lipopolysaccharide biosynthesis III